Rgl2 (MGI:MGI:107483)
GO-CAM causal activity model. Organism: Mus musculus.

Annotated activities:
- Rgl2 has guanyl-nucleotide exchange factor activity [PMID 24069211]
- Rgl2 acts causally upstream of or within positive regulation of phosphatidylinositol 3-kinase/protein kinase B signal transduction [PMID 24069211]
- Rgl2 acts causally upstream of or within regulation of Ral protein signal transduction [PMID 24069211]
- Rgl2 acts causally upstream of or within negative regulation of cardiac muscle cell apoptotic process [PMID 24069211]